Kcnj5
Organism: Mus musculus
Protein name: G protein-activated inward rectifier potassium channel 4

Ligands in cell-cell communication lists:
- Leukotriene D4: listed by MEBOCOST; metabolite channel
- Sodium: listed by MEBOCOST; metabolite channel